Pathway: L-histidine degradation into L-glutamate
Organism: Klebsiella pneumoniae subsp. pneumoniae (strain ATCC 700721 / MGH 78578)

Class: Amino-acid degradation

Sub-pathway: N-formimidoyl-L-glutamate from L-histidine
Step 1 of 3: Histidine ammonia-lyase, gene hutH (KPN78578_07710), UniProt A6T6L1, EC 4.3.1.3
  L-histidine = trans-urocanate + NH4(+) [RHEA:21232]
  Location: Cytoplasm
  Evidence for the pathway: by sequence model
Step 2 of 3: Urocanate hydratase, gene hutU (KPN78578_07700), UniProt A6T6L0, EC 4.2.1.49
  4-imidazolone-5-propanoate = trans-urocanate + H2O [RHEA:13101]
  Cofactors: NAD(+)
  Location: Cytoplasm
  Evidence for the pathway: by sequence model
Step 3 of 3: Imidazolonepropionase, gene hutI (KPN78578_07670), UniProt A6T6K7, EC 3.5.2.7
  4-imidazolone-5-propanoate + H2O = N-formimidoyl-L-glutamate [RHEA:23660]
  Cofactors: Zn(2+), Fe(3+)
  Location: Cytoplasm
  Evidence for the pathway: by sequence model

Sub-pathway: L-glutamate from N-formimidoyl-L-glutamate (hydrolase route)
Step 1 of 1: Formimidoylglutamase, gene hutG (KPN78578_07680), UniProt A6T6K8, EC 3.5.3.8
  N-formimidoyl-L-glutamate + H2O = formamide + L-glutamate [RHEA:22492]
  Cofactors: Mn(2+)
  Function: Catalyzes the conversion of N-formimidoyl-L-glutamate to L-glutamate and formamide.
  Evidence for the pathway: by sequence model
